Curated chemical-gene interactions, Comparative Toxicogenomics Database
Organism: organism not stated

Effects on cell and tissue processes:
- the compound results in decreased protein prenylation (PMID 10401660)

Compound: (alpha-hydroxyfarnesyl)phosphonic acid (MeSH C080570)
